Transport reactions in Haemonchus contortus (part 4 of 17)
Subsystem of Haecon_GEMv05, a genome-scale metabolic model of Haemonchus contortus. It holds 3575 reactions and 234 genes.

509. MAR05828
   arginine [cytosol] + glycine [extracellular] + Na+ [extracellular] => arginine [extracellular] + glycine [cytosol] + Na+ [cytosol]
   Genes: V3C99_004581
   Evidence: PMID 14770309, 14770310

510. MAR05925
   arginine [extracellular] + glutamine [cytosol] => arginine [cytosol] + glutamine [extracellular]
   Genes: (V3C99_009916 or V3C99_011790) and V3C99_004581
   Evidence: PMID 14770309, 14770310

511. MAR05838
   arginine [cytosol] + glutamine [extracellular] + Na+ [extracellular] => arginine [extracellular] + glutamine [cytosol] + Na+ [cytosol]
   Genes: V3C99_004581
   Evidence: PMID 14770309, 14770310

512. MAR05926
   arginine [extracellular] + serine [cytosol] => arginine [cytosol] + serine [extracellular]
   Genes: (V3C99_009916 or V3C99_011790) and V3C99_004581
   Evidence: PMID 14770309, 14770310

513. MAR05843
   arginine [cytosol] + Na+ [extracellular] + serine [extracellular] => arginine [extracellular] + Na+ [cytosol] + serine [cytosol]
   Genes: V3C99_004581
   Evidence: PMID 14770309, 14770310

514. MAR05927
   arginine [extracellular] + methionine [cytosol] => arginine [cytosol] + methionine [extracellular]
   Genes: (V3C99_009916 or V3C99_011790) and V3C99_004581
   Evidence: PMID 14770309, 14770310

515. MAR05848
   arginine [cytosol] + methionine [extracellular] + Na+ [extracellular] => arginine [extracellular] + methionine [cytosol] + Na+ [cytosol]
   Genes: V3C99_004581
   Evidence: PMID 14770309, 14770310

516. MAR05928
   arginine [extracellular] + tryptophan [cytosol] => arginine [cytosol] + tryptophan [extracellular]
   Genes: (V3C99_009916 or V3C99_011790) and V3C99_004581
   Evidence: PMID 14770309, 14770310

517. MAR05853
   arginine [cytosol] + Na+ [extracellular] + tryptophan [extracellular] => arginine [extracellular] + Na+ [cytosol] + tryptophan [cytosol]
   Genes: V3C99_004581
   Evidence: PMID 14770309, 14770310

518. MAR05929
   arginine [extracellular] + phenylalanine [cytosol] => arginine [cytosol] + phenylalanine [extracellular]
   Genes: (V3C99_009916 or V3C99_011790) and V3C99_004581
   Evidence: PMID 14770309, 14770310

519. MAR05858
   arginine [cytosol] + Na+ [extracellular] + phenylalanine [extracellular] => arginine [extracellular] + Na+ [cytosol] + phenylalanine [cytosol]
   Genes: V3C99_004581
   Evidence: PMID 14770309, 14770310

520. MAR05930
   arginine [extracellular] + tyrosine [cytosol] => arginine [cytosol] + tyrosine [extracellular]
   Genes: (V3C99_009916 or V3C99_011790) and V3C99_004581
   Evidence: PMID 14770309, 14770310

521. MAR05863
   arginine [cytosol] + Na+ [extracellular] + tyrosine [extracellular] => arginine [extracellular] + Na+ [cytosol] + tyrosine [cytosol]
   Genes: V3C99_004581
   Evidence: PMID 14770309, 14770310

522. MAR05931
   arginine [extracellular] + cysteine [cytosol] => arginine [cytosol] + cysteine [extracellular]
   Genes: (V3C99_009916 or V3C99_011790) and V3C99_004581
   Evidence: PMID 14770309, 14770310

523. MAR05868
   arginine [cytosol] + cysteine [extracellular] + Na+ [extracellular] => arginine [extracellular] + cysteine [cytosol] + Na+ [cytosol]
   Genes: V3C99_004581
   Evidence: PMID 14770309, 14770310

524. MAR05932
   arginine [extracellular] + leucine [cytosol] => arginine [cytosol] + leucine [extracellular]
   Genes: (V3C99_009916 or V3C99_011790) and V3C99_004581
   Evidence: PMID 14770309, 14770310

525. MAR05873
   arginine [cytosol] + leucine [extracellular] + Na+ [extracellular] => arginine [extracellular] + leucine [cytosol] + Na+ [cytosol]
   Genes: V3C99_004581
   Evidence: PMID 14770309, 14770310

526. MAR05933
   arginine [extracellular] + proline [cytosol] => arginine [cytosol] + proline [extracellular]
   Genes: (V3C99_009916 or V3C99_011790) and V3C99_004581
   Evidence: PMID 14770309, 14770310

527. MAR05878
   arginine [cytosol] + Na+ [extracellular] + proline [extracellular] => arginine [extracellular] + Na+ [cytosol] + proline [cytosol]
   Genes: V3C99_004581
   Evidence: PMID 14770309, 14770310

528. MAR05934
   arginine [extracellular] + asparagine [cytosol] => arginine [cytosol] + asparagine [extracellular]
   Genes: (V3C99_009916 or V3C99_011790) and V3C99_004581
   Evidence: PMID 14770309, 14770310

529. MAR05883
   arginine [cytosol] + asparagine [extracellular] + Na+ [extracellular] => arginine [extracellular] + asparagine [cytosol] + Na+ [cytosol]
   Genes: V3C99_004581
   Evidence: PMID 14770309, 14770310

530. MAR05935
   arginine [extracellular] + valine [cytosol] => arginine [cytosol] + valine [extracellular]
   Genes: (V3C99_009916 or V3C99_011790) and V3C99_004581
   Evidence: PMID 14770309, 14770310

531. MAR05888
   arginine [cytosol] + Na+ [extracellular] + valine [extracellular] => arginine [extracellular] + Na+ [cytosol] + valine [cytosol]
   Genes: V3C99_004581
   Evidence: PMID 14770309, 14770310

532. MAR05936
   arginine [extracellular] + threonine [cytosol] => arginine [cytosol] + threonine [extracellular]
   Genes: (V3C99_009916 or V3C99_011790) and V3C99_004581
   Evidence: PMID 14770309, 14770310

533. MAR05893
   arginine [cytosol] + Na+ [extracellular] + threonine [extracellular] => arginine [extracellular] + Na+ [cytosol] + threonine [cytosol]
   Genes: V3C99_004581
   Evidence: PMID 14770309, 14770310

534. MAR05937
   arginine [extracellular] + homoserine [cytosol] => arginine [cytosol] + homoserine [extracellular]
   Genes: (V3C99_009916 or V3C99_011790) and V3C99_004581
   Evidence: PMID 14770309, 14770310

535. MAR05898
   arginine [cytosol] + homoserine [extracellular] + Na+ [extracellular] => arginine [extracellular] + homoserine [cytosol] + Na+ [cytosol]
   Genes: V3C99_004581
   Evidence: PMID 14770309, 14770310

536. MAR05938
   arginine [extracellular] + isoleucine [cytosol] => arginine [cytosol] + isoleucine [extracellular]
   Genes: (V3C99_009916 or V3C99_011790) and V3C99_004581
   Evidence: PMID 14770309, 14770310

537. MAR05903
   arginine [cytosol] + isoleucine [extracellular] + Na+ [extracellular] => arginine [extracellular] + isoleucine [cytosol] + Na+ [cytosol]
   Genes: V3C99_004581
   Evidence: PMID 14770309, 14770310

538. MAR08629
   arginine [extracellular] + Na+ [extracellular] => arginine [cytosol] + Na+ [cytosol]

539. MAR06299
   arginine [cytosol] + lysine [mitochondria] + H+ [inner mitochondria] => arginine [mitochondria] + H+ [mitochondria] + lysine [cytosol]
   Genes: V3C99_002294
   Evidence: PMID 14598172

540. MAR06300
   arginine [mitochondria] + lysine [cytosol] + H+ [inner mitochondria] => arginine [cytosol] + H+ [mitochondria] + lysine [mitochondria]
   Genes: V3C99_002294
   Evidence: PMID 14598172

541. MAR06308
   arginine [cytosol] + ornithine [mitochondria] + H+ [inner mitochondria] => arginine [mitochondria] + H+ [mitochondria] + ornithine [cytosol]
   Genes: V3C99_002294
   Evidence: PMID 14598172

542. MAR06307
   arginine [mitochondria] + ornithine [cytosol] + H+ [inner mitochondria] => arginine [cytosol] + H+ [mitochondria] + ornithine [mitochondria]
   Genes: V3C99_002294
   Evidence: PMID 14598172

543. MAR06310
   arginine [cytosol] + histidine [mitochondria] + H+ [inner mitochondria] => arginine [mitochondria] + H+ [mitochondria] + histidine [cytosol]
   Genes: V3C99_002294
   Evidence: PMID 14598172

544. MAR06309
   arginine [mitochondria] + H+ [cytosol] + histidine [cytosol] => arginine [cytosol] + H+ [mitochondria] + histidine [mitochondria]
   Genes: V3C99_002294
   Evidence: PMID 14598172

545. MAR06312
   arginine [cytosol] + citrulline [mitochondria] + H+ [inner mitochondria] => arginine [mitochondria] + citrulline [cytosol] + H+ [mitochondria]
   Genes: V3C99_002294
   Evidence: PMID 14598172

546. MAR06311
   arginine [mitochondria] + citrulline [cytosol] + H+ [cytosol] => arginine [cytosol] + citrulline [mitochondria] + H+ [mitochondria]
   Genes: V3C99_002294
   Evidence: PMID 14598172

547. MAR06323
   arginine [cytosol] + H+ [inner mitochondria] => arginine [mitochondria] + H+ [mitochondria]
   Genes: V3C99_002294
   Evidence: PMID 14598172, 18406340

548. Arginine Mitochondrial Transport via Ornithine Carrier (MAR00079), EC 4.3.2.1
   arginine [cytosol] + H+ [mitochondria] <=> arginine [mitochondria] + H+ [cytosol]
   Genes: V3C99_002294
   Evidence: PMID 14598172, 8132483

549. Transport of Glutamine by Y+Lat1 Or Y+Lat2 with Symporter of H (MAR06897)
   arginine [cytosol] + glutamine [extracellular] + H+ [extracellular] => arginine [extracellular] + glutamine [cytosol] + H+ [cytosol]
   Genes: V3C99_004581
   Evidence: PMID 11546643, 18195088

550. Arginine Transport by B0At3 (MAR09871)
   arginine [extracellular] + chloride [extracellular] + Na+ [extracellular] => arginine [cytosol] + chloride [cytosol] + Na+ [cytosol]
   Genes: V3C99_017463

551. Transport of L-Histidine by Y+Lat1 Or Y+Lat2 Transporters (MAR07102)
   arginine [cytosol] + histidine [extracellular] + Na+ [extracellular] => arginine [extracellular] + histidine [cytosol] + Na+ [cytosol]
   Genes: V3C99_004581
   Evidence: PMID 11546643, 18195088

552. Putrescine Export via Putrescine/Arginine Antiporter (MAR11804), EC 3.6.3.44
   arginine [extracellular] + putrescine [cytosol] => arginine [cytosol] + putrescine [extracellular]
   Genes: V3C99_004581

553. Transport of Histidine by Y+Lat1 Or Y+Lat2 with Symporter of H (MAR07105)
   arginine [cytosol] + H+ [extracellular] + histidine [extracellular] => arginine [extracellular] + H+ [cytosol] + histidine [cytosol]
   Genes: V3C99_004581
   Evidence: PMID 11546643, 18195088

554. Transport by Y+Lat-2 into Extracellular Space (MAR11810)
   arginine [extracellular] + N1-acetylspermidine [cytosol] => arginine [cytosol] + N1-acetylspermidine [extracellular]
   Genes: V3C99_004581
   Evidence: PMID 18660501

555. Transport of Leucine by Y+Lat1 Or Y+Lat2 with Symporter of H (MAR07151)
   arginine [cytosol] + H+ [extracellular] + leucine [extracellular] => arginine [extracellular] + H+ [cytosol] + leucine [cytosol]
   Genes: V3C99_004581
   Evidence: PMID 11546643, 18195088

556. MAR05085
   leucine [cytosol] <=> leucine [extracellular]
   Genes: V3C99_000117 or V3C99_004581 or V3C99_007156 or V3C99_011188 or V3C99_013404
   Evidence: PMID 12930836, 16288981, 911815, 10049700, 10574970, 11389679, 11557028, 11564694, 12824232, 14574404

557. MAR05315
   leucine [extracellular] + Na+ [extracellular] => leucine [cytosol] + Na+ [cytosol]
   Genes: V3C99_011188 or V3C99_013404 or V3C99_017463
   Evidence: PMID 12930836, 17322374

558. MAR05466
   glycine [cytosol] + leucine [extracellular] <=> glycine [extracellular] + leucine [cytosol]
   Genes: V3C99_004581 or V3C99_007156
   Evidence: PMID 14770309, 14770310

559. MAR05320
   glycine [extracellular] + Na+ [extracellular] => glycine [cytosol] + Na+ [cytosol]
   Genes: V3C99_017463
   Evidence: PMID 12845534, 10823827, 11452978, 15632147

560. MAR05459
   glutamine [cytosol] + glycine [extracellular] <=> glutamine [extracellular] + glycine [cytosol]
   Genes: V3C99_004581 or V3C99_007156
   Evidence: PMID 14770309, 14770310

561. MAR05078
   glutamine [cytosol] <=> glutamine [extracellular]
   Genes: V3C99_000117 or V3C99_004581 or V3C99_007156 or V3C99_011188 or V3C99_013404
   Evidence: PMID 12930836, 16288981, 911815, 10049700, 10574970, 11389679, 11557028, 11564694, 12824232, 14574404

562. MAR05308
   glutamine [extracellular] + Na+ [extracellular] => glutamine [cytosol] + Na+ [cytosol]
   Genes: V3C99_017463
   Evidence: PMID 12845534, 10823827, 11452978, 15632147

563. MAR05487
   glutamine [cytosol] + serine [extracellular] <=> glutamine [extracellular] + serine [cytosol]
   Genes: V3C99_004581 or V3C99_007156
   Evidence: PMID 14770309, 14770310

564. MAR05488
   glutamine [cytosol] + methionine [extracellular] <=> glutamine [extracellular] + methionine [cytosol]
   Genes: V3C99_004581 or V3C99_007156
   Evidence: PMID 14770309, 14770310

565. MAR05489
   glutamine [cytosol] + tryptophan [extracellular] <=> glutamine [extracellular] + tryptophan [cytosol]
   Genes: V3C99_004581 or V3C99_007156
   Evidence: PMID 14770309, 14770310

566. MAR05490
   glutamine [cytosol] + phenylalanine [extracellular] <=> glutamine [extracellular] + phenylalanine [cytosol]
   Genes: V3C99_004581 or V3C99_007156
   Evidence: PMID 14770309, 14770310

567. MAR05491
   glutamine [cytosol] + tyrosine [extracellular] <=> glutamine [extracellular] + tyrosine [cytosol]
   Genes: V3C99_004581 or V3C99_007156
   Evidence: PMID 14770309, 14770310

568. MAR05492
   cysteine [cytosol] + glutamine [extracellular] <=> cysteine [extracellular] + glutamine [cytosol]
   Genes: V3C99_004581 or V3C99_007156
   Evidence: PMID 14770309, 14770310

569. MAR05084
   cysteine [extracellular] => cysteine [cytosol]
   Genes: V3C99_000117 or V3C99_004581 or V3C99_007156 or V3C99_011188 or V3C99_013404
   Evidence: PMID 12930836, 16288981, 911815, 10049700, 10574970, 11389679, 11557028, 11564694, 12824232, 14574404

570. MAR05465
   cysteine [cytosol] + glycine [extracellular] <=> cysteine [extracellular] + glycine [cytosol]
   Genes: V3C99_004581 or V3C99_007156
   Evidence: PMID 14770309, 14770310

571. MAR05504
   cysteine [cytosol] + serine [extracellular] <=> cysteine [extracellular] + serine [cytosol]
   Genes: V3C99_004581 or V3C99_007156
   Evidence: PMID 14770309, 14770310

572. MAR05515
   cysteine [cytosol] + methionine [extracellular] <=> cysteine [extracellular] + methionine [cytosol]
   Genes: V3C99_004581 or V3C99_007156
   Evidence: PMID 14770309, 14770310

573. MAR05525
   cysteine [cytosol] + tryptophan [extracellular] <=> cysteine [extracellular] + tryptophan [cytosol]
   Genes: V3C99_004581 or V3C99_007156
   Evidence: PMID 14770309, 14770310

574. MAR05534
   cysteine [cytosol] + phenylalanine [extracellular] <=> cysteine [extracellular] + phenylalanine [cytosol]
   Genes: V3C99_004581 or V3C99_007156
   Evidence: PMID 14770309, 14770310

575. MAR05542
   cysteine [cytosol] + tyrosine [extracellular] <=> cysteine [extracellular] + tyrosine [cytosol]
   Genes: V3C99_004581 or V3C99_007156
   Evidence: PMID 14770309, 14770310

576. MAR05550
   cysteine [extracellular] + leucine [cytosol] => cysteine [cytosol] + leucine [extracellular]
   Genes: V3C99_009916 or V3C99_011790
   Evidence: PMID 14770309, 14770310

577. MAR05551
   cysteine [cytosol] + proline [extracellular] <=> cysteine [extracellular] + proline [cytosol]
   Genes: V3C99_004581 or V3C99_007156
   Evidence: PMID 14770309, 14770310

578. MAR05552
   asparagine [cytosol] + cysteine [extracellular] <=> asparagine [extracellular] + cysteine [cytosol]
   Genes: V3C99_004581 or V3C99_007156
   Evidence: PMID 14770309, 14770310

579. MAR05088
   asparagine [extracellular] => asparagine [cytosol]
   Genes: V3C99_000117 or V3C99_004581 or V3C99_007156 or V3C99_011188 or V3C99_013404
   Evidence: PMID 12930836, 16288981, 911815, 10049700, 10574970, 11389679, 11557028, 11564694, 12824232, 14574404

580. MAR05468
   asparagine [cytosol] + glycine [extracellular] <=> asparagine [extracellular] + glycine [cytosol]
   Genes: V3C99_004581 or V3C99_007156
   Evidence: PMID 14770309, 14770310

581. MAR05495
   asparagine [cytosol] + glutamine [extracellular] <=> asparagine [extracellular] + glutamine [cytosol]
   Genes: V3C99_004581 or V3C99_007156
   Evidence: PMID 14770309, 14770310

582. MAR05507
   asparagine [cytosol] + serine [extracellular] <=> asparagine [extracellular] + serine [cytosol]
   Genes: V3C99_004581 or V3C99_007156
   Evidence: PMID 14770309, 14770310

583. MAR05518
   asparagine [cytosol] + methionine [extracellular] <=> asparagine [extracellular] + methionine [cytosol]
   Genes: V3C99_004581 or V3C99_007156
   Evidence: PMID 14770309, 14770310

584. MAR05528
   asparagine [cytosol] + tryptophan [extracellular] <=> asparagine [extracellular] + tryptophan [cytosol]
   Genes: V3C99_004581 or V3C99_007156
   Evidence: PMID 14770309, 14770310

585. MAR05537
   asparagine [cytosol] + phenylalanine [extracellular] <=> asparagine [extracellular] + phenylalanine [cytosol]
   Genes: V3C99_004581 or V3C99_007156
   Evidence: PMID 14770309, 14770310

586. MAR05545
   asparagine [cytosol] + tyrosine [extracellular] <=> asparagine [extracellular] + tyrosine [cytosol]
   Genes: V3C99_004581 or V3C99_007156
   Evidence: PMID 14770309, 14770310

587. MAR05558
   asparagine [cytosol] + leucine [extracellular] <=> asparagine [extracellular] + leucine [cytosol]
   Genes: V3C99_004581 or V3C99_007156
   Evidence: PMID 14770309, 14770310

588. MAR05563
   asparagine [cytosol] + proline [extracellular] <=> asparagine [extracellular] + proline [cytosol]
   Genes: V3C99_004581 or V3C99_007156
   Evidence: PMID 14770309, 14770310

589. MAR05568
   asparagine [cytosol] + valine [extracellular] <=> asparagine [extracellular] + valine [cytosol]
   Genes: V3C99_004581 or V3C99_007156
   Evidence: PMID 14770309, 14770310

590. MAR05569
   asparagine [cytosol] + threonine [extracellular] <=> asparagine [extracellular] + threonine [cytosol]
   Genes: V3C99_004581 or V3C99_007156
   Evidence: PMID 14770309, 14770310

591. MAR05570
   asparagine [cytosol] + homoserine [extracellular] <=> asparagine [extracellular] + homoserine [cytosol]
   Genes: V3C99_004581 or V3C99_007156
   Evidence: PMID 14770309, 14770310

592. MAR05571
   asparagine [cytosol] + isoleucine [extracellular] <=> asparagine [extracellular] + isoleucine [cytosol]
   Genes: V3C99_004581 or V3C99_007156
   Evidence: PMID 14770309, 14770310

593. MAR05752
   asparagine [extracellular] + glycine [cytosol] + Na+ [extracellular] => asparagine [cytosol] + glycine [extracellular] + Na+ [cytosol]
   Genes: V3C99_004581
   Evidence: PMID 14770309, 14770310

594. MAR05597
   asparagine [cytosol] + glycine [extracellular] + Na+ [extracellular] => asparagine [extracellular] + glycine [cytosol] + Na+ [cytosol]
   Genes: V3C99_004581 or V3C99_007156
   Evidence: PMID 14770309, 14770310

595. MAR05754
   asparagine [extracellular] + glutamine [cytosol] + Na+ [extracellular] => asparagine [cytosol] + glutamine [extracellular] + Na+ [cytosol]
   Genes: V3C99_004581
   Evidence: PMID 14770309, 14770310

596. MAR05627
   asparagine [cytosol] + glutamine [extracellular] + Na+ [extracellular] => asparagine [extracellular] + glutamine [cytosol] + Na+ [cytosol]
   Genes: V3C99_004581
   Evidence: PMID 14770309, 14770310

597. MAR05755
   asparagine [extracellular] + Na+ [extracellular] + serine [cytosol] => asparagine [cytosol] + Na+ [cytosol] + serine [extracellular]
   Genes: V3C99_004581
   Evidence: PMID 14770309, 14770310

598. MAR05642
   asparagine [cytosol] + Na+ [extracellular] + serine [extracellular] => asparagine [extracellular] + Na+ [cytosol] + serine [cytosol]
   Genes: V3C99_004581
   Evidence: PMID 14770309, 14770310

599. MAR05756
   asparagine [extracellular] + methionine [cytosol] + Na+ [extracellular] => asparagine [cytosol] + methionine [extracellular] + Na+ [cytosol]
   Genes: V3C99_004581
   Evidence: PMID 14770309, 14770310

600. MAR05657
   asparagine [cytosol] + methionine [extracellular] + Na+ [extracellular] => asparagine [extracellular] + methionine [cytosol] + Na+ [cytosol]
   Genes: V3C99_004581 or V3C99_007156
   Evidence: PMID 14770309, 14770310

601. MAR05757
   asparagine [extracellular] + Na+ [extracellular] + tryptophan [cytosol] => asparagine [cytosol] + Na+ [cytosol] + tryptophan [extracellular]
   Genes: V3C99_004581
   Evidence: PMID 14770309, 14770310

602. MAR05672
   asparagine [cytosol] + Na+ [extracellular] + tryptophan [extracellular] => asparagine [extracellular] + Na+ [cytosol] + tryptophan [cytosol]
   Genes: V3C99_004581 or V3C99_007156
   Evidence: PMID 14770309, 14770310

603. MAR05758
   asparagine [extracellular] + Na+ [extracellular] + phenylalanine [cytosol] => asparagine [cytosol] + Na+ [cytosol] + phenylalanine [extracellular]
   Genes: V3C99_004581
   Evidence: PMID 14770309, 14770310

604. MAR05687
   asparagine [cytosol] + Na+ [extracellular] + phenylalanine [extracellular] => asparagine [extracellular] + Na+ [cytosol] + phenylalanine [cytosol]
   Genes: V3C99_004581
   Evidence: PMID 14770309, 14770310

605. MAR05759
   asparagine [extracellular] + Na+ [extracellular] + tyrosine [cytosol] => asparagine [cytosol] + Na+ [cytosol] + tyrosine [extracellular]
   Genes: V3C99_004581
   Evidence: PMID 14770309, 14770310

606. MAR05702
   asparagine [cytosol] + Na+ [extracellular] + tyrosine [extracellular] => asparagine [extracellular] + Na+ [cytosol] + tyrosine [cytosol]
   Genes: V3C99_004581
   Evidence: PMID 14770309, 14770310

607. MAR05760
   asparagine [extracellular] + cysteine [cytosol] + Na+ [extracellular] => asparagine [cytosol] + cysteine [extracellular] + Na+ [cytosol]
   Genes: V3C99_004581
   Evidence: PMID 14770309, 14770310

608. MAR05717
   asparagine [cytosol] + cysteine [extracellular] + Na+ [extracellular] => asparagine [extracellular] + cysteine [cytosol] + Na+ [cytosol]
   Genes: V3C99_004581
   Evidence: PMID 14770309, 14770310

609. MAR05761
   asparagine [extracellular] + leucine [cytosol] + Na+ [extracellular] => asparagine [cytosol] + leucine [extracellular] + Na+ [cytosol]
   Genes: V3C99_004581
   Evidence: PMID 14770309, 14770310

610. MAR05732
   asparagine [cytosol] + leucine [extracellular] + Na+ [extracellular] => asparagine [extracellular] + leucine [cytosol] + Na+ [cytosol]
   Genes: V3C99_004581
   Evidence: PMID 14770309, 14770310

611. MAR05762
   asparagine [extracellular] + Na+ [extracellular] + proline [cytosol] => asparagine [cytosol] + Na+ [cytosol] + proline [extracellular]
   Genes: V3C99_004581
   Evidence: PMID 14770309, 14770310

612. MAR05747
   asparagine [cytosol] + Na+ [extracellular] + proline [extracellular] => asparagine [extracellular] + Na+ [cytosol] + proline [cytosol]
   Genes: V3C99_004581
   Evidence: PMID 14770309, 14770310

613. MAR05763
   asparagine [extracellular] + Na+ [extracellular] + valine [cytosol] => asparagine [cytosol] + Na+ [cytosol] + valine [extracellular]
   Genes: V3C99_004581
   Evidence: PMID 14770309, 14770310

614. MAR05778
   asparagine [cytosol] + Na+ [extracellular] + valine [extracellular] => asparagine [extracellular] + Na+ [cytosol] + valine [cytosol]
   Genes: V3C99_004581
   Evidence: PMID 14770309, 14770310

615. MAR05764
   asparagine [extracellular] + Na+ [extracellular] + threonine [cytosol] => asparagine [cytosol] + Na+ [cytosol] + threonine [extracellular]
   Genes: V3C99_004581
   Evidence: PMID 14770309, 14770310

616. MAR05793
   asparagine [cytosol] + Na+ [extracellular] + threonine [extracellular] => asparagine [extracellular] + Na+ [cytosol] + threonine [cytosol]
   Genes: V3C99_004581
   Evidence: PMID 14770309, 14770310

617. MAR05765
   asparagine [extracellular] + homoserine [cytosol] + Na+ [extracellular] => asparagine [cytosol] + homoserine [extracellular] + Na+ [cytosol]
   Genes: V3C99_004581
   Evidence: PMID 14770309, 14770310

618. MAR05808
   asparagine [cytosol] + homoserine [extracellular] + Na+ [extracellular] => asparagine [extracellular] + homoserine [cytosol] + Na+ [cytosol]
   Genes: V3C99_004581
   Evidence: PMID 14770309, 14770310

619. MAR05766
   asparagine [extracellular] + isoleucine [cytosol] + Na+ [extracellular] => asparagine [cytosol] + isoleucine [extracellular] + Na+ [cytosol]
   Genes: V3C99_004581
   Evidence: PMID 14770309, 14770310

620. MAR05823
   asparagine [cytosol] + isoleucine [extracellular] + Na+ [extracellular] => asparagine [extracellular] + isoleucine [cytosol] + Na+ [cytosol]
   Genes: V3C99_004581
   Evidence: PMID 14770309, 14770310

621. MAR05882
   asparagine [extracellular] + lysine [cytosol] + Na+ [extracellular] => asparagine [cytosol] + lysine [extracellular] + Na+ [cytosol]
   Genes: V3C99_004581
   Evidence: PMID 14770309, 14770310

622. MAR05918
   asparagine [cytosol] + lysine [extracellular] => asparagine [extracellular] + lysine [cytosol]
   Genes: (V3C99_009916 or V3C99_011790) and V3C99_004581
   Evidence: PMID 14770309, 14770310

623. MAR05884
   asparagine [extracellular] + Na+ [extracellular] + ornithine [cytosol] => asparagine [cytosol] + Na+ [cytosol] + ornithine [extracellular]
   Genes: V3C99_004581
   Evidence: PMID 14770309, 14770310

624. MAR05950
   asparagine [cytosol] + ornithine [extracellular] => asparagine [extracellular] + ornithine [cytosol]
   Genes: (V3C99_009916 or V3C99_011790) and V3C99_004581
   Evidence: PMID 14770309, 14770310

625. MAR05885
   asparagine [extracellular] + histidine [cytosol] + Na+ [extracellular] => asparagine [cytosol] + histidine [extracellular] + Na+ [cytosol]
   Genes: V3C99_004581
   Evidence: PMID 14770309, 14770310

626. MAR05966
   asparagine [cytosol] + histidine [extracellular] => asparagine [extracellular] + histidine [cytosol]
   Genes: (V3C99_009916 or V3C99_011790) and V3C99_004581
   Evidence: PMID 14770309, 14770310

627. MAR05886
   asparagine [extracellular] + citrulline [cytosol] + Na+ [extracellular] => asparagine [cytosol] + citrulline [extracellular] + Na+ [cytosol]
   Genes: V3C99_004581
   Evidence: PMID 14770309, 14770310

628. MAR05982
   asparagine [cytosol] + citrulline [extracellular] => asparagine [extracellular] + citrulline [cytosol]
   Genes: (V3C99_009916 or V3C99_011790) and V3C99_004581
   Evidence: PMID 14770309, 14770310

629. Asparagine Transport by B0At3 (MAR09872)
   asparagine [extracellular] + chloride [extracellular] + Na+ [extracellular] => asparagine [cytosol] + chloride [cytosol] + Na+ [cytosol]
   Genes: V3C99_017463

630. MAR05096
   asparagine [cytosol] => asparagine [mitochondria]
   Evidence: PMID 11452978

631. MAR04849
   citrulline [cytosol] <=> citrulline [extracellular]
   Genes: V3C99_013404
   Evidence: PMID 14770310, 11004451, 15465786, 16082501, 17466261, 7718542, 10049700, 10072483, 10391915, 10574970, 11311135, 11389679, 11557028, 11564694, 11742812, 11827462, 12117417, 12824232, 14574404, 7690540, 9751058, 9759917, 12883891, 16288981, 1904693, 4424190, 6432599, 9868191

632. MAR04995
   citrulline [extracellular] + H+ [extracellular] + ornithine [cytosol] => citrulline [cytosol] + H+ [cytosol] + ornithine [extracellular]
   Evidence: PMID 14770309, 14770310

633. MAR05581
   citrulline [cytosol] + lysine [extracellular] <=> citrulline [extracellular] + lysine [cytosol]
   Genes: V3C99_004581 or V3C99_007156
   Evidence: PMID 14770309, 14770310

634. MAR05586
   citrulline [cytosol] + histidine [extracellular] <=> citrulline [extracellular] + histidine [cytosol]
   Genes: V3C99_004581 or V3C99_007156
   Evidence: PMID 14770309, 14770310

635. MAR05971
   citrulline [extracellular] + glycine [cytosol] => citrulline [cytosol] + glycine [extracellular]
   Genes: (V3C99_009916 or V3C99_011790) and V3C99_004581
   Evidence: PMID 14770309, 14770310

636. MAR05831
   citrulline [cytosol] + glycine [extracellular] + Na+ [extracellular] => citrulline [extracellular] + glycine [cytosol] + Na+ [cytosol]
   Genes: V3C99_004581
   Evidence: PMID 14770309, 14770310

637. MAR05973
   citrulline [extracellular] + glutamine [cytosol] => citrulline [cytosol] + glutamine [extracellular]
   Genes: (V3C99_009916 or V3C99_011790) and V3C99_004581
   Evidence: PMID 14770309, 14770310

638. MAR05841
   citrulline [cytosol] + glutamine [extracellular] + Na+ [extracellular] => citrulline [extracellular] + glutamine [cytosol] + Na+ [cytosol]
   Genes: V3C99_004581
   Evidence: PMID 14770309, 14770310

639. MAR05974
   citrulline [extracellular] + serine [cytosol] => citrulline [cytosol] + serine [extracellular]
   Genes: (V3C99_009916 or V3C99_011790) and V3C99_004581
   Evidence: PMID 14770309, 14770310

640. MAR05846
   citrulline [cytosol] + Na+ [extracellular] + serine [extracellular] => citrulline [extracellular] + Na+ [cytosol] + serine [cytosol]
   Genes: V3C99_004581
   Evidence: PMID 14770309, 14770310

641. MAR05975
   citrulline [extracellular] + methionine [cytosol] => citrulline [cytosol] + methionine [extracellular]
   Genes: (V3C99_009916 or V3C99_011790) and V3C99_004581
   Evidence: PMID 14770309, 14770310

642. MAR05851
   citrulline [cytosol] + methionine [extracellular] + Na+ [extracellular] => citrulline [extracellular] + methionine [cytosol] + Na+ [cytosol]
   Genes: V3C99_004581
   Evidence: PMID 14770309, 14770310

643. MAR05976
   citrulline [extracellular] + tryptophan [cytosol] => citrulline [cytosol] + tryptophan [extracellular]
   Genes: (V3C99_009916 or V3C99_011790) and V3C99_004581
   Evidence: PMID 14770309, 14770310

644. MAR05856
   citrulline [cytosol] + Na+ [extracellular] + tryptophan [extracellular] => citrulline [extracellular] + Na+ [cytosol] + tryptophan [cytosol]
   Genes: V3C99_004581
   Evidence: PMID 14770309, 14770310

645. MAR05977
   citrulline [extracellular] + phenylalanine [cytosol] => citrulline [cytosol] + phenylalanine [extracellular]
   Genes: (V3C99_009916 or V3C99_011790) and V3C99_004581
   Evidence: PMID 14770309, 14770310

646. MAR05861
   citrulline [cytosol] + Na+ [extracellular] + phenylalanine [extracellular] => citrulline [extracellular] + Na+ [cytosol] + phenylalanine [cytosol]
   Genes: V3C99_004581
   Evidence: PMID 14770309, 14770310

647. MAR05978
   citrulline [extracellular] + tyrosine [cytosol] => citrulline [cytosol] + tyrosine [extracellular]
   Genes: (V3C99_009916 or V3C99_011790) and V3C99_004581
   Evidence: PMID 14770309, 14770310

648. MAR05866
   citrulline [cytosol] + Na+ [extracellular] + tyrosine [extracellular] => citrulline [extracellular] + Na+ [cytosol] + tyrosine [cytosol]
   Genes: V3C99_004581
   Evidence: PMID 14770309, 14770310

649. MAR05979
   citrulline [extracellular] + cysteine [cytosol] => citrulline [cytosol] + cysteine [extracellular]
   Genes: (V3C99_009916 or V3C99_011790) and V3C99_004581
   Evidence: PMID 14770309, 14770310

650. MAR05871
   citrulline [cytosol] + cysteine [extracellular] + Na+ [extracellular] => citrulline [extracellular] + cysteine [cytosol] + Na+ [cytosol]
   Genes: V3C99_004581
   Evidence: PMID 14770309, 14770310

651. MAR05980
   citrulline [extracellular] + leucine [cytosol] => citrulline [cytosol] + leucine [extracellular]
   Genes: (V3C99_009916 or V3C99_011790) and V3C99_004581
   Evidence: PMID 14770309, 14770310

652. MAR05876
   citrulline [cytosol] + leucine [extracellular] + Na+ [extracellular] => citrulline [extracellular] + leucine [cytosol] + Na+ [cytosol]
   Genes: V3C99_004581
   Evidence: PMID 14770309, 14770310

653. MAR05981
   citrulline [extracellular] + proline [cytosol] => citrulline [cytosol] + proline [extracellular]
   Genes: (V3C99_009916 or V3C99_011790) and V3C99_004581
   Evidence: PMID 14770309, 14770310

654. MAR05881
   citrulline [cytosol] + Na+ [extracellular] + proline [extracellular] => citrulline [extracellular] + Na+ [cytosol] + proline [cytosol]
   Genes: V3C99_004581
   Evidence: PMID 14770309, 14770310

655. MAR05983
   citrulline [extracellular] + valine [cytosol] => citrulline [cytosol] + valine [extracellular]
   Genes: (V3C99_009916 or V3C99_011790) and V3C99_004581
   Evidence: PMID 14770309, 14770310

656. MAR05891
   citrulline [cytosol] + Na+ [extracellular] + valine [extracellular] => citrulline [extracellular] + Na+ [cytosol] + valine [cytosol]
   Genes: V3C99_004581
   Evidence: PMID 14770309, 14770310

657. MAR05984
   citrulline [extracellular] + threonine [cytosol] => citrulline [cytosol] + threonine [extracellular]
   Genes: (V3C99_009916 or V3C99_011790) and V3C99_004581
   Evidence: PMID 14770309, 14770310

658. MAR05896
   citrulline [cytosol] + Na+ [extracellular] + threonine [extracellular] => citrulline [extracellular] + Na+ [cytosol] + threonine [cytosol]
   Genes: V3C99_004581
   Evidence: PMID 14770309, 14770310

659. MAR05985
   citrulline [extracellular] + homoserine [cytosol] => citrulline [cytosol] + homoserine [extracellular]
   Genes: (V3C99_009916 or V3C99_011790) and V3C99_004581
   Evidence: PMID 14770309, 14770310

660. MAR05901
   citrulline [cytosol] + homoserine [extracellular] + Na+ [extracellular] => citrulline [extracellular] + homoserine [cytosol] + Na+ [cytosol]
   Genes: V3C99_004581
   Evidence: PMID 14770309, 14770310

661. MAR05986
   citrulline [extracellular] + isoleucine [cytosol] => citrulline [cytosol] + isoleucine [extracellular]
   Genes: (V3C99_009916 or V3C99_011790) and V3C99_004581
   Evidence: PMID 14770309, 14770310

662. MAR05906
   citrulline [cytosol] + isoleucine [extracellular] + Na+ [extracellular] => citrulline [extracellular] + isoleucine [cytosol] + Na+ [cytosol]
   Genes: V3C99_004581
   Evidence: PMID 14770309, 14770310

663. MAR05092
   isoleucine [cytosol] <=> isoleucine [extracellular]
   Genes: V3C99_000117 or V3C99_004581 or V3C99_007156 or V3C99_011188 or V3C99_013404
   Evidence: PMID 12930836, 16288981, 911815, 10049700, 10574970, 11389679, 11557028, 11564694, 12824232, 14574404

664. MAR05316
   isoleucine [extracellular] + Na+ [extracellular] => isoleucine [cytosol] + Na+ [cytosol]
   Genes: V3C99_017463
   Evidence: PMID 12930836, 17322374

665. MAR05472
   glycine [cytosol] + isoleucine [extracellular] <=> glycine [extracellular] + isoleucine [cytosol]
   Genes: V3C99_004581 or V3C99_007156
   Evidence: PMID 14770309, 14770310

666. MAR05460
   glycine [cytosol] + serine [extracellular] <=> glycine [extracellular] + serine [cytosol]
   Genes: V3C99_004581 or V3C99_007156
   Evidence: PMID 14770309, 14770310

667. MAR05461
   glycine [cytosol] + methionine [extracellular] <=> glycine [extracellular] + methionine [cytosol]
   Genes: V3C99_004581 or V3C99_007156
   Evidence: PMID 14770309, 14770310

668. MAR05462
   glycine [cytosol] + tryptophan [extracellular] <=> glycine [extracellular] + tryptophan [cytosol]
   Genes: V3C99_004581 or V3C99_007156
   Evidence: PMID 14770309, 14770310

669. MAR05463
   glycine [cytosol] + phenylalanine [extracellular] <=> glycine [extracellular] + phenylalanine [cytosol]
   Genes: V3C99_004581 or V3C99_007156
   Evidence: PMID 14770309, 14770310

670. MAR05464
   glycine [cytosol] + tyrosine [extracellular] <=> glycine [extracellular] + tyrosine [cytosol]
   Genes: V3C99_004581 or V3C99_007156
   Evidence: PMID 14770309, 14770310

671. MAR05469
   glycine [cytosol] + valine [extracellular] <=> glycine [extracellular] + valine [cytosol]
   Genes: V3C99_004581 or V3C99_007156
   Evidence: PMID 14770309, 14770310

672. MAR05470
   glycine [cytosol] + threonine [extracellular] <=> glycine [extracellular] + threonine [cytosol]
   Genes: V3C99_004581 or V3C99_007156
   Evidence: PMID 14770309, 14770310

673. MAR05471
   glycine [cytosol] + homoserine [extracellular] <=> glycine [extracellular] + homoserine [cytosol]
   Genes: V3C99_004581 or V3C99_007156
   Evidence: PMID 14770309, 14770310

674. MAR05588
   glutamine [cytosol] + glycine [extracellular] + Na+ [extracellular] => glutamine [extracellular] + glycine [cytosol] + Na+ [cytosol]
   Genes: V3C99_004581 or V3C99_007156
   Evidence: PMID 14770309, 14770310

675. MAR05493
   glutamine [cytosol] + leucine [extracellular] <=> glutamine [extracellular] + leucine [cytosol]
   Genes: V3C99_004581 or V3C99_007156
   Evidence: PMID 14770309, 14770310

676. MAR05494
   glutamine [cytosol] + proline [extracellular] <=> glutamine [extracellular] + proline [cytosol]
   Genes: V3C99_004581 or V3C99_007156
   Evidence: PMID 14770309, 14770310

677. MAR05496
   glutamine [cytosol] + valine [extracellular] <=> glutamine [extracellular] + valine [cytosol]
   Genes: V3C99_004581 or V3C99_007156
   Evidence: PMID 14770309, 14770310

678. MAR05497
   glutamine [cytosol] + threonine [extracellular] <=> glutamine [extracellular] + threonine [cytosol]
   Genes: V3C99_004581 or V3C99_007156
   Evidence: PMID 14770309, 14770310

679. MAR05498
   glutamine [cytosol] + homoserine [extracellular] <=> glutamine [extracellular] + homoserine [cytosol]
   Genes: V3C99_004581 or V3C99_007156
   Evidence: PMID 14770309, 14770310

680. MAR05499
   glutamine [cytosol] + isoleucine [extracellular] <=> glutamine [extracellular] + isoleucine [cytosol]
   Genes: V3C99_004581 or V3C99_007156
   Evidence: PMID 14770309, 14770310

681. MAR05617
   glutamine [extracellular] + glycine [cytosol] + Na+ [extracellular] => glutamine [cytosol] + glycine [extracellular] + Na+ [cytosol]
   Genes: V3C99_004581 or V3C99_007156
   Evidence: PMID 14770309, 14770310

682. MAR05634
   glutamine [cytosol] + Na+ [extracellular] + serine [extracellular] => glutamine [extracellular] + Na+ [cytosol] + serine [cytosol]
   Genes: V3C99_004581
   Evidence: PMID 14770309, 14770310